NAD(+) biosynthesis in Picrophilus torridus (strain ATCC 700027 / DSM 9790 / JCM 10055 / NBRC 100828 / KAW 2/3)

Class: Cofactor biosynthesis

Sub-pathway: NAD(+) from deamido-NAD(+) (ammonia route)
Step 1 of 1: NH(3)-dependent NAD(+) synthetase, gene nadE (PTO0986), UniProt Q6L0D1, EC 6.3.1.5
  deamido-NAD(+) + NH4(+) + ATP = AMP + diphosphate + NAD(+) + H(+) [RHEA:21188]
  Function: Catalyzes the ATP-dependent amidation of deamido-NAD to form NAD. Uses ammonia as a nitrogen source.
  Evidence for the pathway: by sequence model

Sub-pathway: NAD(+) from nicotinamide D-ribonucleotide
Step 1 of 1: Nicotinamide-nucleotide adenylyltransferase, gene PTO0129, UniProt Q6L2T8, EC 2.7.7.1
  beta-nicotinamide D-ribonucleotide + ATP + H(+) = diphosphate + NAD(+) [RHEA:21360]
  Location: Cytoplasm
  Evidence for the pathway: by sequence model
